Regulon: PdxR regulon
Species: Clostridiales bacterium 1_7_47_FAA
Database: RegPrecise 3
Biological process: Pyridoxine biosynthesis
Effector: Pyridoxal-5-phosphate
Regulator family: GntR/MocR
Regulator locus tag: Cbac1_010100016723
Regulog: PdxR - Clostridia-3
Regulator type: Transcription factor
Size: 3 genes in 2 operons
Method: comparative genomics reconstruction; positions are relative to the first gene's start codon

Regulated operons:
- pdxU-pdxK. Site: AACTGGACT-(15)-AACTGGATA-(8)-ACTCCACTC at -133 (score 10.3). Genes: pdxU (Cbac1_010100001365): Substrate-specific component PdxU of predicted pyridoxin-related ECF transporter; pdxK (Cbac1_010100001360): Pyridoxal kinase (EC 2.7.1.35).
- pdxU. Site: AAGTGGACT-(15)-AACTGGATA-(8)-AGTCCACTT at -182 (score 10.5). Genes: pdxU (Cbac1_010100020035): Substrate-specific component PdxU of predicted pyridoxin-related ECF transporter.
